Tricarboxylic acid cycle in Mycobacterium marinum (strain ATCC BAA-535 / M)

Class: Carbohydrate metabolism

Sub-pathway: oxaloacetate from (S)-malate (quinone route)
Step 1 of 1: Probable malate:quinone oxidoreductase, gene mqo (MMAR_1881), UniProt B2HJU4, EC 1.1.5.4
  (S)-malate + a quinone = a quinol + oxaloacetate [RHEA:46012]
  Cofactors: FAD
  Evidence for the pathway: by sequence model

Sub-pathway: succinate from succinyl-CoA (ligase route)
Step 1 of 1: Succinate--CoA ligase [ADP-forming] subunit beta, gene sucC (MMAR_4550), UniProt B2HED1, EC 6.2.1.5
  succinyl-CoA + ADP + phosphate => succinate + ATP + CoA [RHEA:17661]
  succinyl-CoA + GDP + phosphate => GTP + succinate + CoA [RHEA:22120]
  Cofactors: Mg(2+)
  Function: Succinyl-CoA synthetase functions in the citric acid cycle (TCA), coupling the hydrolysis of succinyl-CoA to the synthesis of either ATP or GTP and thus represents the only step of substrate-level phosphorylation in the TCA. The beta subunit provides nucleotide specificity of the enzyme and binds the substrate succinate, while the binding sites for coenzyme A and phosphate are found in the alpha subunit.
  Evidence for the pathway: by sequence model
